# Yersinia YopH to ITGA/B-FAK-RAC signaling pathway
KEGG network element N01109, Homo sapiens
Type: Pathogen

Definition:
YopH -| PXN

Steps:
1. YopH (yopH) inhibits PXN.

Perturbants:
- K23474 (YopH)  yopH; tyrosine-protein phosphatase YopH

Genes:
- PXN; paxillin (GeneID 5829)

Network maps:
- Yersinia (nt06183)

Pathways:
- Yersinia infection (hsa05135)

Diseases:
- Plague (H00297)
- Yersiniosis (H00298)

References:
- Black DS et al. Identification of an amino-terminal substrate-binding domain in the Yersinia tyrosine phosphatase that is required for efficient recognition of focal adhesion targets. Mol Microbiol 29:1263-74 (1998) PMID:9767593
- Montagna LG et al. Identification of residues in the N-terminal domain of the Yersinia tyrosine phosphatase that are critical for substrate recognition. J Biol Chem 276:5005-11 (2001) doi:10.1074/jbc.M009045200
- Fallman M and Gustavsson A. Cellular mechanisms of bacterial internalization counteracted by Yersinia. Int Rev Cytol 246:135-88 (2005) doi:10.1016/S0074-7696(05)46004-0
